Type: protein
Organism: Homo sapiens

Targets:
- [this protein] up-regulates the activity of GNA12 by binding. PMID 31160049
- [this protein] up-regulates the activity of GNA13 by binding. PMID 31160049
- [this protein] up-regulates the activity of GNA15 by binding. PMID 31160049
- [this protein] up-regulates the activity of GNAI1 by binding. PMID 31160049
- [this protein] up-regulates the activity of GNAL by binding. PMID 31160049
- [this protein] up-regulates the activity of GNAO1 by binding. PMID 31160049
- [this protein] up-regulates the activity of GNAS by binding. PMID 31160049
- [this protein] up-regulates the activity of GNAZ by binding. PMID 31160049

Regulator: P2RY1
Identifier: P47900
Protein name: P2Y purinoceptor 1